MNXR150273: R08448

Reaction: (S)-Autumnaline (MNXM13767) = Isoandrocymbine (MNXM91210)
Not balanced or not checked.
Compounds:
- (S)-Autumnaline (MNXM13767; chebi:80672), C21H27NO5, charge 0, SMILES COC1=C(O)C=C2C(=C1)CCN(C)[C@H]2CCC1=CC(OC)=C(OC)C(O)=C1
- Isoandrocymbine (MNXM91210; chebi:80673), C21H25NO5, charge 0, SMILES COC1=C[C@@]23CCN(C)[C@@H](CCC4=C2C(OC)=C(OC)C(O)=C4)C3=CC1=O

The same reaction in each source database:
- ModelSEED rxn12094 (R08448): (S)-Autumnaline = 2 H+ + Isoandrocymbine
